# uvrB

Organism: Escherichia coli K-12 MG1655
Source: RegulonDB 14.5
Location: 813526-815547, forward strand
Promoter sequences: the transcription start is the capital letter

Genes in order:
1. uvrB (b0779): UvrABC excision nuclease subunit B

Transcription units:
- uvrB, from promoter uvrBp1 (sigma70), start -33 from uvrB, sequence actgtttttttatccagtataatttgttggcataattaagtacgacgagtaaaattacatAcctgcccgcccaactccttc; repressed by LexA. Strong evidence, PMID 6280873, 29967594.
- uvrB, from promoter uvrBp3 (sigma70), start -374 from uvrB, sequence aggggctggagacagttatccactattcctgtggataaccatgtgtattagagttagaaaAcacgaggcaagcgagagaat; repressed by DnaA-ATP, LexA. Strong evidence, PMID 6280873, 29967594.
- uvrB, from promoter uvrBp2 (sigma70), start -64 from uvrB, sequence ttacgctgtatcagaaatattatggtgatgaactgtttttttatccagtataatttgttgGcataattaagtacgacgagt; repressed by LexA, DnaA-ATP. Strong evidence, PMID 6280873, 6802798, 29967594.
